A drug

[Properties]
* Formula: C22H23FN2O2
* Exact mass: 366.1744
* Mol weight: 366.43

[Efficacy]
* Antipsychotic

This drug is Roluperidone (USAN/INN).
KEGG drug D11258

[Comment]
* Treatment of schizophrenia
* Chemical structure group: DG02958

[Cross-references]
* CAS: 359625-79-9
* PubChem: 384585236
* PDB-CCD: YT7[PDBj]
